Reaction class: N1a-N1b:*-O1b:C1c-C1c
KEGG reaction class RC00365 (atom-type changes at the reaction centre, the different atoms and the matched atoms)

Substrate-product pairs:
  L-Tryptophan / N-Hydroxy-L-tryptophan
  L-Phenylalanine / N-Hydroxy-L-phenylalanine
  L-Tyrosine / N-Hydroxy-L-tyrosine
  L-Amino acid / N-Hydroxy-amino acid
  L-Valine / N-Hydroxy-L-valine
  L-Isoleucine / N-Hydroxy-L-isoleucine
  L-Polyhomomethionine / L-N-Hydroxypolyhomomethionine

Reactions:
  L-Tyrosine + Oxygen + [Reduced NADPH---hemoprotein reductase] <=> N-Hydroxy-L-tyrosine + [Oxidized NADPH---hemoprotein reductase] + H2O (R00730)
  L-Amino acid + Oxygen + NADPH <=> N-Hydroxy-amino acid + NADP+ + H2O (R01260)
  L-Phenylalanine + Oxygen + [Reduced NADPH---hemoprotein reductase] <=> N-Hydroxy-L-phenylalanine + [Oxidized NADPH---hemoprotein reductase] + H2O (R09579)
  L-Tryptophan + [Reduced NADPH---hemoprotein reductase] + Oxygen <=> N-Hydroxy-L-tryptophan + [Oxidized NADPH---hemoprotein reductase] + H2O (R09583)
  L-Isoleucine + Oxygen + [Reduced NADPH---hemoprotein reductase] <=> N-Hydroxy-L-isoleucine + [Oxidized NADPH---hemoprotein reductase] + H2O (R10027)
  L-Valine + Oxygen + [Reduced NADPH---hemoprotein reductase] <=> N-Hydroxy-L-valine + [Oxidized NADPH---hemoprotein reductase] + H2O (R10031)
  L-Polyhomomethionine + [Reduced NADPH---hemoprotein reductase] + Oxygen <=> L-N-Hydroxypolyhomomethionine + [Oxidized NADPH---hemoprotein reductase] + H2O (R11647)

Pathways:
  Cyanoamino acid metabolism (rn00460)
  Metabolic pathways (rn01100)
  Biosynthesis of secondary metabolites (rn01110)

Orthologs:
  phenylalanine N-monooxygenase [EC:1.14.14.40] (K12153)
  tyrosine N-monooxygenase [EC:1.14.14.36] (K13027)
  valine N-monooxygenase [EC:1.14.14.38] (K13401)
  isoleucine N-monooxygenase [EC:1.14.14.39] (K14984)
